Type: protein
Organism: Homo sapiens

Targets:
[this protein] down-regulates the activity of MYOD/E12E47 (complex) by binding. PMID 9242638
[this protein] down-regulates the activity of MYOD/E2-2 (complex) by binding. PMID 9242638
[this protein] down-regulates the activity of MYOD/HEB (complex) by binding. PMID 9242638
[this protein] down-regulates the activity of MYOD1 by binding. PMID 8380166
[this protein] down-regulates the activity of TCF12 by binding; target in MYOD/HEB. PMID 9242638
[this protein] down-regulates the activity of TCF3 by binding; target in MYOD/E12E47. PMID 9242638
[this protein] down-regulates the activity of TCF4 by binding; target in MYOD/E2-2. PMID 9242638

Regulator: ID2
Identifier: Q02363
Protein name: DNA-binding protein inhibitor ID-2